SynGO synapse annotation of Kcna4
Organism: Rattus norvegicus
Type: Gene Ontology causal activity model
Rationale: Potassium channel localised in spines contacting a pyramidal nerve terminal 5/12/2016 Pim: integral component in the annotation is derived from the TM-domains in KCNA4.. Experimental description: Title: "Immunohistochemical localization of the voltage-gated potassium channel subunit Kv1.4 in the central nervous system of the adult **rat**"

Annotated activities:
1. activity of Kcna4 [electron microscopy, immunodetection assay: PMID 14615029]
   occurs in: postsynaptic membrane (part of glutamatergic synapse (part of hippocampal formation)) [PMID 14615029]

2. activity of Kcna4 [electron microscopy, immunodetection assay: PMID 14615029]
   occurs in: postsynaptic membrane (part of glutamatergic synapse (part of cerebral cortex)) [PMID 14615029]

Gene products: Kcna4